Pathway figure: Biosynthetic pathways of phytomelatonin
Paper: The Potential of Phytomelatonin as a Nutraceutical. Marino B. Arnao, et al. Molecules. 2018 Jan;23(1):238. PMC6017233, F1
Automatic matches of the figure's words to Homo sapiens gene names (unchecked): AANAT, ASMT, COMT, CHN1, NR4A3

Caption: Biosynthetic pathways of phytomelatonin. The enzymes of the respective steps are: T5H—tryptophan 5-hydroxylase; TDC—tryptophan decarboxylase; TPH—tryptophan hydroxylase; SNAT—serotonin N-acetyltransferase; ASMT—acetylserotonin methyltransferase, and COMT—caffeic acid O-methyltransferase. The green and red lines show the predominant pathway in plants and in animals, respectively.
